Curated chemical-gene interactions, Comparative Toxicogenomics Database
Organism: Bos taurus

Interactions in context:
- SOD1 protein results in decreased oxidation of the compound metabolite (PMID 21156818)

Compound: tanespimycin (MeSH C112765)
